An enzyme

Reaction
* (1) dimethyl sulfide + NADH + H+ + O2 = dimethyl sulfoxide + NAD+ + H2O
* (2) dimethyl sulfoxide + NADH + H+ + O2 = dimethyl sulfone + NAD+ + H2O

Reactions in KEGG
* Dimethyl sulfide + NADH + H+ + Oxygen <=> Dimethyl sulfoxide + NAD+ + H2O (R12319)
* Dimethyl sulfoxide + NADH + H+ + Oxygen <=> Dimethyl sulfone + NAD+ + H2O (R12320)

Substrates
* dimethyl sulfide; NADH; H+; O2; dimethyl sulfoxide

Products
* dimethyl sulfoxide; NAD+; H2O; dimethyl sulfone

This enzyme is assimilatory dimethylsulfide S-monooxygenase.
EC 1.14.13.245
Class: Oxidoreductases > Acting on paired donors, with incorporation or reduction of molecular oxygen > With NADH or NADPH as one donor, and incorporation of one atom of oxygen into the other donor
Systematic name: dimethyl sulfide,NADH:oxygen oxidoreductase (S-oxidizing)
Also called: dsoBCDEF (gene names)

Comment
* The enzyme, studied from the bacterium Acinetobacter sp. strain 20B, is very similar to EC 1.14.13.244, phenol 2-monooxygenase (NADH). It consists of a multisubunit oxygenease component that contains the active site and a dinuclear iron center, a reductase component that contains FAD and one iron-sulfur cluster, and a regulatory component. The three components comprise five different polypeptides. The enzyme catalyses the first two steps of a dimethyl sulfide oxidation pathway in this organism.

History
* EC 1.14.13.245 created 2019

References
* Horinouchi M et al. Cloning and characterization of genes encoding an enzyme which oxidizes dimethyl sulfide in Acinetobacter sp. strain 20B. FEMS Microbiol Lett 155:99-105 (1997) PMID:9345770
* Horinouchi M et al. Polypeptide Requirement of Multicomponent Monooxygenase DsoABCDEF for Dimethyl Sulfide Oxidizing Activity. Biosci Biotechnol Biochem 63:1765-71 (1999) PMID:26300166
